IVD, isovaleryl-CoA dehydrogenase (Macaca mulatta)

Lipid-related gene in the LIPID MAPS Proteome Database (LMP014282). Gene ID 702867. UniProt F7BAE1.

Alternate names: isovaleryl-CoA dehydrogenase; isovaleryl Coenzyme A dehydrogenase;
Map Location: chromosome:7
Similarity: Belongs to the acyl-CoA dehydrogenase family.
KEGG pathways: Leucine degradation, leucine => acetoacetate + acetyl-CoA; Metabolic pathways; Valine, leucine and isoleucine degradation
GO function: acyl-CoA dehydrogenase activity (IEA); flavin adenine dinucleotide binding (IEA)
GO component: mitochondrion (IEA)
Domains: Acyl-CoA dehydrogenase, conserved site; Acyl-CoA dehydrogenase/oxidase C-terminal; Acyl-CoA dehydrogenase/oxidase, N-terminal; Acyl-CoA dehydrogenase/oxidase, N-terminal and middle domain; Acyl-CoA oxidase/dehydrogenase, central domain